Organism: Drosophila melanogaster (Fruit fly)

Member: Nedd8-activating enzyme E1 regulatory subunit, gene APP-BP1, UniProt Q9VTE9
  Function: Regulatory subunit of the dimeric Uba3-APP-BP1 E1 enzyme. E1 activates Nedd8 by first adenylating its C-terminal glycine residue with ATP, thereafter linking this residue to the side chain of the catalytic cysteine, yielding a Nedd8-Uba3 thioester and free AMP. E1 finally transfers Nedd8 to the catalytic cysteine of UbcE2M. Required for Cul1 and Cul3 neddylation. Appl and APP-BP1 interact antagonistically during development.
Member: Nedd8-activating enzyme E1 catalytic subunit, gene Uba3, UniProt Q9V6U8, EC 6.2.1.64
  ATP + [NEDD8 protein] + [E1 NEDD8-activating enzyme]-L-cysteine = AMP + diphosphate + [E1 NEDD8-activating enzyme]-S-[NEDD8 protein]-yl-L-cysteine.
Member: Nedd8-conjugating enzyme UbcE2M, gene UbcE2M, UniProt Q9VSF3, EC 2.3.2.34
  [E1 NEDD8-activating enzyme]-S-[NEDD8 protein]-yl-L-cysteine + [E2 NEDD8-conjugating enzyme]-L-cysteine = [E1 NEDD8-activating enzyme]-L-cysteine + [E2 NEDD8-conjugating enzyme]-S-[NEDD8-protein]-yl-L-cysteine.
  Function: Accepts the ubiquitin-like protein Nedd8 from the Uba3-APP-BP1 E1 complex and catalyzes its covalent attachment to other proteins. Required for Cul1 and Cul3 neddylation. Negatively regulates full-length ci stability and hedgehog signaling.

Pathway: protein neddylation (protein modification) in Drosophila melanogaster (Fruit fly).
